Gabpa: innate immunity interactions
Curated in InnateDB. Organism: Mus musculus.

Gabpa physically associates with Bcl2l1 promoter (physical association; Bcl2l1 DNA). chromatin immunoprecipitation assay, hepatoma cell line, PMID 23275004